2-(4'-Chlorophenyl)-3,3-dichloropropenoate <=> 4-Chlorophenylacetate
KEGG reaction R05474

Equation:
2-(4'-Chlorophenyl)-3,3-dichloropropenoate <=> 4-Chlorophenylacetate

Compounds:
  4-Chlorophenylacetate (C03077, C8H7ClO2)
  2-(4'-Chlorophenyl)-3,3-dichloropropenoate (C06646, C9H5Cl3O2)

Substrate-product pairs:
  4-Chlorophenylacetate / 2-(4'-Chlorophenyl)-3,3-dichloropropenoate (RC02906)

Pathways:
  Dioxin degradation (map00621)
  Microbial metabolism in diverse environments (map01120)

Comment:
  multi-step reaction (decarboxylation and dechlorination)
